MNXR159261: 2-lysophosphatidylcholine O-acyl transferase (16:1(9Z)/22:5(7Z,10Z,13Z,16Z,19Z))

Reaction: 1-16:1(9Z)-2-lysophosphatidylcholine (MNXM1091650) + (7Z,10Z,13Z,16Z,19Z)-docosapentaenoyl-CoA (MNXM1092903) = Phosphatidylcholine(16:1(9Z)/22:5(7Z,10Z,13Z,16Z,19Z)) (MNXM1093745) + CoA (MNXM727276)
Not balanced or not checked.
Compounds:
- 1-16:1(9Z)-2-lysophosphatidylcholine (MNXM1091650; biggM:1agpc161)
- (7Z,10Z,13Z,16Z,19Z)-docosapentaenoyl-CoA (MNXM1092903; biggM:docos710131619coa)
- Phosphatidylcholine(16:1(9Z)/22:5(7Z,10Z,13Z,16Z,19Z)) (MNXM1093745; biggM:pc1619Z225n3)
- CoA (MNXM727276; chebi:57287), C21H32N7O16P3S, charge -4, SMILES CC(C)(COP(=O)([O-])OP(=O)([O-])OC[C@H]1O[C@@H](N2C=NC3=C2N=CN=C3N)[C@H](O)[C@@H]1OP(=O)([O-])[O-])[C@@H](O)C(=O)NCCC(=O)NCCS

The same reaction in each source database:
- BiGG LPCAT_HDE_DPA_sn2_c (2-lysophosphatidylcholine O-acyl transferase (16:1(9Z)/22:5(7Z,10Z,13Z,16Z,19Z))): Coenzyme A + Phosphatidylcholine(16:1(9Z)/22:5(7Z,10Z,13Z,16Z,19Z)) = 1-16:1(9Z)-2-lysophosphatidylcholine + (7Z,10Z,13Z,16Z,19Z)-docosapentaenoyl-CoA
